Response to A. fumigatus hyphal growth enabled by rac2 Drer
Organism: Danio rerio
Type: Gene Ontology causal activity model
Gene products: rac2

Activities:
1. activity of rac2 [PMID 38168666]
   is causally upstream of or within detection of molecule of fungal origin [PMID 38168666]